Relations of Homo sapiens NOC4L in Comparative Toxicogenomics Database, through Pathway Commons

NOC4L is affected by 2-palmitoylglycerol [PMID 37199045]; N(alpha)-methyl-L-tryptophan [PMID 31054353]; acrylamide [PMID 32763439]; bisphenol A [PMID 29718440]; cyclosporin A [PMID 25562108]; diazinon [PMID 22964155]; doxorubicin [PMID 29803840]; ivermectin [PMID 32959892]; ribonucleotide; sunitinib [PMID 31533062]; tert-butyl hydroperoxide [PMID 15336504]; valproic acid [PMID 29154799].